Pathway: chlorophyll biosynthesis
Organism: Chloroflexus aurantiacus (strain ATCC 29364 / DSM 637 / Y-400-fl)

Class: Porphyrin-containing compound metabolism

Member: Glutamyl-tRNA reductase, gene hemA (Chy400_2802), UniProt B9LKR5, EC 1.2.1.70
  (S)-4-amino-5-oxopentanoate + tRNA(Glu) + NADP(+) = L-glutamyl-tRNA(Glu) + NADPH + H(+) [RHEA:12344]
  Function: Catalyzes the NADPH-dependent reduction of glutamyl-tRNA(Glu) to glutamate 1-semialdehyde (GSA).
  Evidence for the pathway: by sequence model
Member: Glutamate-1-semialdehyde 2,1-aminomutase, gene hemL (Chy400_2807), UniProt B9LKS0, EC 5.4.3.8
  (S)-4-amino-5-oxopentanoate = 5-aminolevulinate [RHEA:14265]
  Cofactors: pyridoxal 5'-phosphate
  Location: Cytoplasm
  Evidence for the pathway: by sequence model
